Pathway figure: Gut microbiota metabolites against vein graft restenosis: insights from network pharmacology, molecular docking and molecular dynamic simulation
Paper: Role of gut microbiota metabolites against vein graft restenosis: insights from network pharmacology, molecular docking and molecular dynamic simulation. Zi’ang Li, et al. BMC Med Genomics. 2026;19(NA). PMC12821893, F6
Possible Homo sapiens genes, matched automatically to the figure's text: RXFP1, MMP20, MMP2, MMP9, TGFBR1, RXFP2, INSL3, MMP13, RXFP3, SHE, EGFR, RXFP4

Caption: The targets related to the relaxin signaling pathway
